# References for The FadL Outer Membrane Protein (FadL) Family (TC 1.B.9)

Bhat, S., X. Zhu, R.P. Patel, R. Orlando, and L.J. Shimkets. (2011). Identification and localization of Myxococcus xanthus porins and lipoproteins. PLoS One 6: e27475.
Black, P.N. (1991). Primary sequence of the Escherichia coli fadL gene encoding an outer membrane protein required for long-chain fatty acid transport. J. Bacteriol. 173: 435-442.
Gregson, B.H., G. Metodieva, M.V. Metodiev, P.N. Golyshin, and B.A. McKew. (2018). Differential Protein Expression During Growth on Medium Versus Long-Chain Alkanes in the Obligate Marine Hydrocarbon-Degrading Bacterium MIL-1. Front Microbiol 9: 3130.
Hearn, E.M., D.R. Patel, and B. van den Berg. (2008). Outer-membrane transport of aromatic hydrocarbons as a first step in biodegradation. Proc. Natl. Acad. Sci. USA 105: 8601-8606.
Hearn, E.M., D.R. Patel, B.W. Lepore, M. Indic, and B. van den Berg. (2009). Transmembrane passage of hydrophobic compounds through a protein channel wall. Nature 458: 367-370.
Jones, R.M., L.S. Collier, E.L. Neidle, and P.A. Williams. (1999). areABC genes determine the catabolism of aryl esters in Acinetobacter sp. strain ADPI. J. Bacteriol. 181: 4568-4575.
Jones, R.M., V. Pagmantidis, and P.A. Williams. (2000). sal genes determining the catabolism of salicylate esters are part of a supraoperonic cluster of catabolic genes in Acinetobacter sp. strain ADP1. J. Bacteriol. 182: 2018-2025.
Kasai, Y., J. Inoue, and S. Harayama. (2001). The TOL plasmid pWWO xylN gene product from Pseudomonas putida is involved in m-xylene uptake. J. Bacteriol. 183: 6662-6666.
Kumar, G.B. and P.N. Black. (1993). Bacterial long-chain fatty acid transport. Identification of amino acid residues within the outer membrane protein FadL required for activity. J. Biol. Chem. 268: 15469-15476.
Lepore, B.W., M. Indic, H. Pham, E.M. Hearn, D.R. Patel, and B. van den Berg. (2011). Ligand-gated diffusion across the bacterial outer membrane. Proc. Natl. Acad. Sci. USA 108: 10121-10126.
Meng, Q., Y. Liang, Y. Xu, S. Li, H. Huang, Y. Xu, F. Cao, J. Yin, T. Zhu, H. Gao, and Z. Yu. (2025). A novel FadL family outer membrane transporter is involved in the uptake of polycyclic aromatic hydrocarbons. Appl. Environ. Microbiol. 91: e0082724.
van den Berg, B. (2010). Going forward laterally: transmembrane passage of hydrophobic molecules through protein channel walls. Chembiochem 11: 1339-1343.
van den Berg, B., P.N. Black, W.M. Clemons, Jr., and T.A. Rapoport. (2004). Crystal structure of the long-chain fatty acid transporter FadL. Science 304: 1506-1509.
Verardi, R., L. Shi, N.J. Traaseth, N. Walsh, and G. Veglia. (2011). Structural topology of phospholamban pentamer in lipid bilayers by a hybrid solution and solid-state NMR method. Proc. Natl. Acad. Sci. USA 108: 9101-9106.
Wang, Y., M. Rawlings, D.T. Gibson, D. Labbe, H. Bergeron, R. Brousseau, and P.C. Lau. (1995). Identification of a membrane protein and a truncated LysR-type regulator associated with the toluene degradation pathway in Pseudomonas putida Fl. Mol. Gen. Genet. 246: 570-579.
Yuan, M.Q., Z.Y. Shi, X.X. Wei, Q. Wu, S.F. Chen, and G.Q. Chen. (2008). Microbial production of medium-chain-length 3-hydroxyalkanoic acids by recombinant Pseudomonas putida KT2442 harboring genes fadL, fadD and phaZ. FEMS Microbiol. Lett. 283: 167-175.
Zhang, H., H. Zhang, B. Xiong, G. Fan, and Z. Cao. (2019). Immunogenicity of recombinant outer membrane porin protein and protective efficacy against lethal challenge with Bordetella bronchiseptica in rabbits. J Appl Microbiol 127: 1646-1655.
Zhou J., Wang K., Xu S., Wu J., Liu P., Du G., Li J. and Chen J. (2015). Identification of membrane proteins associated with phenylpropanoid tolerance and transport in Escherichia coli BL21. J Proteomics. 113:15-28.